Organism: Bacillus subtilis 168
Source: DBTBS 4.1

Genes; Synonyms; Direction; Genome position; function, COG ID and conserved groups, where given
ytmI; -; 3008249..3008785; COG0456R
ytmJ; tcyJ; -; 3006465..3007274
ytmK; tcyK; -; 3005639..3006451
ytmL; tcyL; -; 3004898..3005617
ytmM; tcyM; -; 3004161..3004868
ytmN; hisP, tcyN, hisP; -; 3003385..3004164
ytmO; -; 3003345..3004349; COG2141C
ytnI; -; 3003049..3003330; COG0695O
ytnJ; -; 3001724..3003052; COG2141C
ribR; ytnK, ytnK; -; 3000024..3000716; riboflavin kinase
ytnL; hipO; -; 2999717..3000967; COG1473R
ytnM; -; 2998796..2999698; COG0730R
Operon evidence: Northern blotting (transcript length between 10 kb and 11 kb)
Reference: Solovieva IM, et al. (2004), Solovieva IM, et al. (2005)
Comments:
Binding factor
Regulation; Location; Absolute position; Binding seq.(cis-element); Experimental evidence
YjbD; Negative; ND; ND; ND
Erwin KN, et al. (2005): PE RG DB
YtlI; Positive; -76:-31; 3008872..3008917; ATCATTAAAATTACTGAAGTGAAGGTTTACTTTTTTTGATTAGTCA
Coppee JY, et al. (2001): DB Burguiere P, et al. (2005): RG DP DB SDM GS
YrzC; Negative; -5:+37; 3008805..3008846; AAACAATAAAAGCTTAGTAAACAAATAGGAATTATATATTTT
Solovieva IM, et al. (2005): promoter mutations, riboflavin synthesis, DB OV, dot-blot analysis Burguiere P, et al. (2005): RG DB
SigA; Promoter; -54:+21; 3008822..3008896; AAGGTTTACTTTTTTTGATTAGTCAAAGATCAGAGTATGCTTTATAGTATAAACAATAAAAGCTTAGTAAACAAA
Burguiere P, et al. (2005): PE Erwin KN, et al. (2005): PE Solovieva IM, et al. (2004): NB
Terminator sequence; Absolute position; Position from stop codon; Free energy [kcal/mol]
Downstream of
TGTAAGAAGCCGGTCGGGCTTCTTTTTTATTTTCCAG >>>>>> <<<<<<
ytnM

Regulated operon: ytmIJKLMNO-ytnIJ-ribR-ytnLM
